MNXR195654: D-Glycerate:NAD+ oxidoreductase (carboxylating)

Reaction: NADH + Oxaloglycolate + 2 H(+) = (R)-glycerate + CO2 + NAD(+)
Mass and charge balanced.
Compounds:
- NADH (MNXM10; chebi:57945), C21H27N7O14P2, charge -2, SMILES NC(=O)C1=CN([C@@H]2O[C@H](COP(=O)([O-])OP(=O)([O-])OC[C@H]3O[C@@H](N4C=NC5=C4N=CN=C5N)[C@H](O)[C@@H]3O)[C@@H](O)[C@H]2O)C=CC1
- Oxaloglycolate (MNXM1369025; seedM:cpd02186), C4H2O6, charge -2, SMILES O=C([O-])C(=O)C(O)C(=O)[O-]
- H(+) (MNXM1; mnx:PROTON), H, charge 1, SMILES [H+]
- (R)-glycerate (MNXM1136254; chebi:16659), C3H5O4, charge -1, SMILES O=C([O-])[C@H](O)CO
- CO2 (MNXM13; chebi:16526), CO2, charge 0, SMILES O=C=O
- NAD(+) (MNXM8; chebi:57540), C21H26N7O14P2, charge -1, SMILES NC(=O)C1=CC=C[N+]([C@@H]2O[C@H](COP(=O)([O-])OP(=O)([O-])OC[C@H]3O[C@@H](N4C=NC5=C4N=CN=C5N)[C@H](O)[C@@H]3O)[C@@H](O)[C@H]2O)=C1
EC numbers: 1.1.1.92 (oxaloglycolate reductase (decarboxylating))

The same reaction in each source database:
- ModelSEED rxn01283 (D-Glycerate:NAD+ oxidoreductase (carboxylating); D-glycerate:NAD(P)+ oxidoreductase (carboxylating); R01749; oxaloglycolate reductase (decarboxylating)): NAD + CO2 + Glycerate = NADH + 2 H+ + Oxaloglycolate
